A drug

Properties
  Formula: C28H37N3O3
  Exact mass: 463.2835
  Mol weight: 463.61

Efficacy
  Antiallergic, Antipruritic, H1 receptor antagonist

Targets
  HRH1

Pathways of the targets
  Neuroactive ligand-receptor interaction (hsa04080)
  Inflammatory mediator regulation of TRP channels (hsa04750)

Interactions
  Drug interaction

Class
  Anti-allergic agent
  DG01557  Histamine receptor antagonist
  DG01482  Histamine receptor H1 antagonist
  Dermatological agent
  DG03243  Atopic dermatitis agent

Name of this drug: Bilastine (JAN/INN)
KEGG drug D09570
Also called: Bilanoa (TN)

Classification
  Anatomical Therapeutic Chemical (ATC) classification > R RESPIRATORY SYSTEM > R06 ANTIHISTAMINES FOR SYSTEMIC USE > R06A ANTIHISTAMINES FOR SYSTEMIC USE > R06AX Other antihistamines for systemic use > R06AX29 Bilastine
  Anatomical Therapeutic Chemical (ATC) classification > S SENSORY ORGANS > S01 OPHTHALMOLOGICALS > S01G DECONGESTANTS AND ANTIALLERGICS > S01GX Other antiallergics > S01GX13 Bilastine
  Therapeutic category of drugs in Japan > 4  Agents affecting cellular function > 44  Allergic agents > 449  Miscellaneous > 4490  Miscellaneous
  Drug groups > Anti-allergic agent > DG01557  Histamine receptor antagonist > DG01482  Histamine receptor H1 antagonist
  Drug groups > Dermatological agent > DG03243  Atopic dermatitis agent
  Drug classes > Anti-allergic agent > DG01482  Histamine receptor H1 antagonist
  Drug classes > Dermatological agent > DG03243  Atopic dermatitis agent
  Target-based classification of drugs > G Protein-coupled receptors > Rhodopsin family > Histamine > HRH1
  New drug approvals in Japan [br08318.html] > Drugs with new active ingredients
  New drug approvals in the USA, Europe and Japan [br08328.html] > Approval dates by FDA, EMA and PMDA

Comment
  Therapeutic category: 4490
  ATC code: R06AX29 S01GX13
  Product: D09570<JP>

Cross-references
  CAS: 202189-78-4
  PubChem: 124490310
  LigandBox: D09570
